One subsystem of OptFlux repository model iAC560, a genome-scale metabolic model of Leishmania major strain Friedlin: 3 reactions and 5 genes.

- R 3 Hydroxybutanoyl CoA ⇌ S 3 Hydroxybutyryl CoA in the mitochondria. 3-hydroxybutyryl-CoA epimerase (EC 5.1.2.3), encoded by LmjF26.1550.
- Acetoacetate + Succinyl CoA ⇌ Acetoacetyl CoA + Succinate in the mitochondria. 3-oxoacid CoA-transferase (Succinyl-CoA: acetoacetate) (EC 2.8.3.5), encoded by LmjF30.1930 or LmjF30.1940 or LmjF33.2340.
- H2O + NADP+ + Succinic semialdehyde ⇌ 2 H + Nicotinamide adenine dinucleotide phosphate reduced + Succinate in the mitochondria. succinate-semialdehyde dehydrogenase (NADP) (EC 1.2.1.16), encoded by LmjF36.1760.

Genes: LmjF26.1550, LmjF30.1930, LmjF30.1940, LmjF33.2340, LmjF36.1760

Subsystem: *Butanoate metabolism